MNXR197045: 3beta,22alpha-dihydroxysteroid 3-dehydrogenase

Reaction: 6-deoxycathasterone (MNXM1371645) + a reduced flavin (MNXM728238) + O2 (MNXM735438) = an oxidized flavin (MNXM729100) + (22S,24R)-22-hydroxy-5alpha-ergostan-3-one (MNXM730419) + 2 H2O (WATER)
Not balanced or not checked.
Compounds:
- 6-deoxycathasterone (MNXM1371645; chebi:20714), C28H50O2, charge 0, SMILES CC(C)[C@H](C)C[C@H](O)[C@@H](C)[C@H]1CC[C@H]2[C@@H]3CC[C@H]4C[C@@H](O)CC[C@]4(C)[C@H]3CC[C@]12C
- a reduced flavin (MNXM728238; chebi:62787), C12H11N4O2*, charge 0, SMILES [*]N1C2=CC(C)=C(C)C=C2NC2=C1NC(=O)NC2=O
- O2 (MNXM735438; chebi:15379), O2, charge 0, SMILES O=O
- an oxidized flavin (MNXM729100; chebi:60531), C12H8N4O2*, charge -1, SMILES [*]N1C2=CC(C)=C(C)C=C2N=C2C(=O)[N-]C(=O)N=C21
- (22S,24R)-22-hydroxy-5alpha-ergostan-3-one (MNXM730419; chebi:59411), C28H48O2, charge 0, SMILES CC(C)[C@H](C)C[C@H](O)[C@@H](C)[C@H]1CC[C@H]2[C@@H]3CC[C@H]4CC(=O)CC[C@]4(C)[C@H]3CC[C@]12C
- H2O (WATER; mnx:WATER), H2O, charge 0, SMILES [H]O[H]
EC numbers: 1.14.19.79 (3beta,22alpha-dihydroxysteroid 3-dehydrogenase)

The same reaction in each source database:
- MetaCyc RXN-4228: 6-deoxocathasterone + dioxygen + a reduced [NADPH-hemoprotein reductase] => (22S)-22-hydroxy-5alpha-campestan-3-one + 2 H2O + an oxidized [NADPH-hemoprotein reductase]
